Copper (part 13 of 14)
Homo sapiens, Comparative Toxicogenomics Database, MeSH D003300

- [Copper co-treated with [arsenic trichloride results in increased abundance of Arsenic]] results in decreased expression of UQCRH mRNA (PMID 35809665)
- [Disulfiram binds to Copper] which results in decreased expression of UQCRH mRNA (PMID 24690739)
- [NSC 689534 binds to Copper] which results in decreased expression of USP13 mRNA (PMID 20971185)
- [Disulfiram binds to Copper] which results in decreased expression of USP17L30 mRNA (PMID 24690739)
- [NSC 689534 binds to Copper] which results in increased expression of USP49 mRNA (PMID 20971185)
- [NSC 689534 binds to Copper] which results in increased expression of USP53 mRNA (PMID 20971185)
- [Disulfiram binds to Copper] which results in decreased expression of USPL1 mRNA (PMID 24690739)
- [Disulfiram binds to Copper] which results in decreased expression of UTP11 mRNA (PMID 24690739)
- [Disulfiram binds to Copper] which results in decreased expression of UTP3 mRNA (PMID 24690739)
- [NSC 689534 binds to Copper] which results in decreased expression of UTS2B mRNA (PMID 20971185)
- [NSC 689534 binds to Copper] which results in decreased expression of VASH2 mRNA (PMID 20971185)
- [Disulfiram binds to Copper] which results in increased expression of VCAN mRNA (PMID 24690739)
- [Disulfiram binds to Copper] which results in increased expression of VCL mRNA (PMID 24690739)
- [Chelating Agents binds to Copper] which results in increased expression of VEGFA mRNA (PMID 30911355)
- [NSC 689534 binds to Copper] which results in increased expression of VEGFA mRNA (PMID 20971185)
- [Organoselenium Compounds binds to Copper] which results in increased expression of VEGFA mRNA (PMID 25167922)
- [Chelating Agents binds to Copper] which results in increased expression of VEGFC mRNA (PMID 30911355)
- [Disulfiram binds to Copper] which results in increased expression of VEGFC mRNA (PMID 24690739)
- [Organoselenium Compounds binds to Copper] which results in decreased expression of VEGFC mRNA (PMID 25167922)
- [NSC 689534 binds to Copper] which results in increased expression of VEPH1 mRNA (PMID 20971185)
- [Disulfiram binds to Copper] which results in decreased expression of VGF mRNA (PMID 24690739)
- [Chelating Agents binds to Copper] which results in increased expression of VHL mRNA (PMID 30911355)
- [Disulfiram binds to Copper] which results in increased cleavage of VIM protein (PMID 24690739)
- VIM protein binds to Copper (PMID 14534351)
- [NSC 689534 binds to Copper] which results in increased expression of VIP mRNA (PMID 20971185)
- [NSC 689534 binds to Copper] which results in increased expression of VLDLR mRNA (PMID 20971185)
- [Disulfiram binds to Copper] which results in decreased expression of VPS37B mRNA (PMID 24690739)
- [NSC 689534 binds to Copper] which results in decreased expression of VSIG1 mRNA (PMID 20971185)
- VTN protein binds to Copper (PMID 23896426)
- [Thiosemicarbazones binds to Copper] which results in increased expression of WASF1 protein (PMID 20931265)
- [NSC 689534 binds to Copper] which results in increased expression of WBP4 mRNA (PMID 20971185)
- [NSC 689534 binds to Copper] which results in decreased expression of WDHD1 mRNA (PMID 20971185)
- [Chelating Agents binds to Copper] which results in decreased expression of WDR1 mRNA (PMID 31162603)
- [NSC 689534 binds to Copper] which results in decreased expression of WDR18 mRNA (PMID 20971185)
- [Disulfiram binds to Copper] which results in decreased expression of WDR20 mRNA (PMID 24690739)
- [NSC 689534 binds to Copper] which results in increased expression of WDR26 mRNA (PMID 20971185)
- [NSC 689534 binds to Copper] which results in decreased expression of WDR35 mRNA (PMID 20971185)
- [NSC 689534 binds to Copper] which results in decreased expression of WDR4 mRNA (PMID 20971185)
- [NSC 689534 binds to Copper] which results in decreased expression of WDR76 mRNA (PMID 20971185)
- [Chelating Agents binds to Copper] which results in decreased expression of WDR81 mRNA (PMID 31162603)
- [NSC 689534 binds to Copper] which results in decreased expression of WDR90 mRNA (PMID 20971185)
- [Chelating Agents binds to Copper] which affects the expression of WEE1 mRNA (PMID 30911355)
- [NSC 689534 binds to Copper] which results in increased expression of WIPI1 mRNA (PMID 20971185)
- [Chelating Agents binds to Copper] which results in decreased expression of WNT10B mRNA (PMID 30911355)
- [NSC 689534 binds to Copper] which results in decreased expression of WNT10B mRNA (PMID 20971185)
- [Chelating Agents binds to Copper] which results in increased expression of WNT11 mRNA (PMID 30911355)
- [Chelating Agents binds to Copper] which results in decreased expression of WNT16 mRNA (PMID 30911355)
- [Chelating Agents binds to Copper] which results in increased expression of WNT5A mRNA (PMID 30911355, 31162603)
- [Chelating Agents binds to Copper] which results in increased expression of WNT7A mRNA (PMID 30911355)
- [Chelating Agents binds to Copper] which results in increased expression of WNT7B mRNA (PMID 30911355, 31162603)
- [Chelating Agents binds to Copper] which results in increased expression of WNT9A mRNA (PMID 30911355)
- [NSC 689534 binds to Copper] which results in increased expression of WSB1 mRNA (PMID 20971185)
- [NSC 689534 binds to Copper] which results in decreased expression of WT1 mRNA (PMID 20971185)
- [NSC 689534 binds to Copper] which results in increased expression of WWC3 mRNA (PMID 20971185)
- [NSC 689534 binds to Copper] which results in decreased expression of WWTR1 mRNA (PMID 20971185)
- [NSC 689534 binds to Copper] which results in increased expression of XBP1 mRNA (PMID 20971185)
- [Chelating Agents binds to Copper] which results in increased expression of XIAP mRNA (PMID 30911355)
- [NSC 689534 binds to Copper] which results in increased expression of XIAP mRNA (PMID 20971185)
- [NSC 689534 binds to Copper] which results in decreased expression of XPA mRNA (PMID 20971185)
- [NSC 689534 binds to Copper] which results in decreased expression of XRCC3 mRNA (PMID 20971185)
- [Disulfiram binds to Copper] which results in increased expression of XYLT2 mRNA (PMID 24690739)
- [NSC 689534 binds to Copper] which results in decreased expression of YDJC mRNA (PMID 20971185)
- [NSC 689534 binds to Copper] which results in increased expression of YIPF6 mRNA (PMID 20971185)
- [Disulfiram binds to Copper] which results in decreased expression of YJU2 mRNA (PMID 24690739)
- [NSC 689534 binds to Copper] which results in increased expression of YME1L1 mRNA (PMID 20971185)
- [NSC 689534 binds to Copper] which results in increased expression of YOD1 mRNA (PMID 20971185)
- [NSC 689534 binds to Copper] which results in increased expression of YPEL5 mRNA (PMID 20971185)
- YWHAB protein binds to Copper (PMID 15359738)
- [Chelating Agents binds to Copper] which results in decreased expression of YWHAE mRNA (PMID 30911355)
- [Chelating Agents binds to Copper] which results in increased expression of YWHAG mRNA (PMID 30911355)
- [Chelating Agents binds to Copper] which results in increased expression of YWHAH mRNA (PMID 30911355)
- [Chelating Agents binds to Copper] which results in increased expression of YWHAQ mRNA (PMID 30911355)
- [Chelating Agents binds to Copper] which results in decreased expression of YWHAZ mRNA (PMID 30911355)
- [NSC 689534 binds to Copper] which results in increased expression of ZBTB1 mRNA (PMID 20971185)
- [Chelating Agents binds to Copper] which results in increased expression of ZBTB17 mRNA (PMID 30911355)
- [NSC 689534 binds to Copper] which results in increased expression of ZBTB20 mRNA (PMID 20971185)
- [NSC 689534 binds to Copper] which results in increased expression of ZBTB34 mRNA (PMID 20971185)
- [Disulfiram binds to Copper] which results in decreased expression of ZBTB43 mRNA (PMID 24690739)
- [NSC 689534 binds to Copper] which results in increased expression of ZBTB43 mRNA (PMID 20971185)
- [NSC 689534 binds to Copper] which results in increased expression of ZC3H6 mRNA (PMID 20971185)
- [NSC 689534 binds to Copper] which results in increased expression of ZCCHC12 mRNA (PMID 20971185)
- [NSC 689534 binds to Copper] which results in increased expression of ZDHHC11 mRNA (PMID 20971185)
- [Disulfiram binds to Copper] which results in decreased expression of ZFAND2A mRNA (PMID 24690739)
- N-(3,5-bis(trifluoromethyl)phenyl)-5-chloro-2-hydroxybenzamide inhibits the reaction [Copper results in increased expression of ZFAND2A mRNA] (PMID 19747488)
- [NSC 689534 binds to Copper] which results in increased expression of ZFAND2A mRNA (PMID 20971185)
- [NSC 689534 binds to Copper] which results in increased expression of ZFAS1 mRNA (PMID 20971185)
- [Disulfiram binds to Copper] which results in decreased expression of ZFP36 mRNA (PMID 24690739)
- [NSC 689534 binds to Copper] which results in increased expression of ZFP36 mRNA (PMID 20971185)
- [Thiosemicarbazones binds to Copper] which results in increased expression of ZFP423 protein (PMID 20931265)
- [NSC 689534 binds to Copper] which results in increased expression of ZHX2 mRNA (PMID 20971185)
- [Disulfiram binds to Copper] which results in increased expression of ZHX3 mRNA (PMID 24690739)
- [Disulfiram binds to Copper] which results in decreased expression of ZKSCAN5 mRNA (PMID 24690739)
- [Disulfiram binds to Copper] which results in decreased expression of ZMAT2 mRNA (PMID 24690739)
- [Chelating Agents binds to Copper] which results in increased expression of ZMAT3 mRNA (PMID 30911355)
- [Disulfiram binds to Copper] which results in decreased expression of ZMAT5 mRNA (PMID 24690739)
- [NSC 689534 binds to Copper] which results in increased expression of ZMYM2 mRNA (PMID 20971185)
- [NSC 689534 binds to Copper] which results in decreased expression of ZMYM3 mRNA (PMID 20971185)
- [NSC 689534 binds to Copper] which results in decreased expression of ZMYND19 mRNA (PMID 20971185)
- [NSC 689534 binds to Copper] which results in increased expression of ZNF117 mRNA (PMID 20971185)
- [Disulfiram binds to Copper] which results in decreased expression of ZNF143 mRNA (PMID 24690739)
- [Disulfiram binds to Copper] which results in decreased expression of ZNF20 mRNA (PMID 24690739)
- [NSC 689534 binds to Copper] which results in increased expression of ZNF207 mRNA (PMID 20971185)
- [Disulfiram binds to Copper] which results in increased expression of ZNF217 mRNA (PMID 24690739)
- [NSC 689534 binds to Copper] which results in increased expression of ZNF222 mRNA (PMID 20971185)
- [NSC 689534 binds to Copper] which results in increased expression of ZNF230 mRNA (PMID 20971185)
- [NSC 689534 binds to Copper] which results in increased expression of ZNF264 mRNA (PMID 20971185)
- [NSC 689534 binds to Copper] which results in increased expression of ZNF333 mRNA (PMID 20971185)
- [NSC 689534 binds to Copper] which results in increased expression of ZNF33A mRNA (PMID 20971185)
- [NSC 689534 binds to Copper] which results in increased expression of ZNF33B mRNA (PMID 20971185)
- [Disulfiram binds to Copper] which results in decreased expression of ZNF34 mRNA (PMID 24690739)
- [Disulfiram binds to Copper] which results in decreased expression of ZNF35 mRNA (PMID 24690739)
- [NSC 689534 binds to Copper] which results in increased expression of ZNF404 mRNA (PMID 20971185)
- [Disulfiram binds to Copper] which results in decreased expression of ZNF408 mRNA (PMID 24690739)
- [NSC 689534 binds to Copper] which results in increased expression of ZNF473 mRNA (PMID 20971185)
- [NSC 689534 binds to Copper] which results in decreased expression of ZNF618 mRNA (PMID 20971185)
- [Disulfiram binds to Copper] which results in decreased expression of ZNF622 mRNA (PMID 24690739)
- [NSC 689534 binds to Copper] which results in increased expression of ZNF641 mRNA (PMID 20971185)
- [NSC 689534 binds to Copper] which results in increased expression of ZNF654 mRNA (PMID 20971185)
- [NSC 689534 binds to Copper] which results in increased expression of ZNF678 mRNA (PMID 20971185)
- [NSC 689534 binds to Copper] which results in increased expression of ZNF731P mRNA (PMID 20971185)
- [Disulfiram binds to Copper] which results in decreased expression of ZNF77 mRNA (PMID 24690739)
- [Disulfiram binds to Copper] which results in decreased expression of ZNF778 mRNA (PMID 24690739)
- [NSC 689534 binds to Copper] which results in increased expression of ZNF805 mRNA (PMID 20971185)
- [NSC 689534 binds to Copper] which results in increased expression of ZNF83 mRNA (PMID 20971185)
- [Disulfiram binds to Copper] which results in decreased expression of ZSCAN26 mRNA (PMID 24690739)
- [NSC 689534 binds to Copper] which results in increased expression of ZSWIM6 mRNA (PMID 20971185)

Effects on cell and tissue processes:
- [Chelating Agents binds to Copper] inhibits the reaction [U 0126 results in increased activation of protein kinase B activity], in HeLa Cells (PMID 30911355)
- [Chelating Agents binds to Copper] which results in decreased activation of protein kinase B activity, in HeLa Cells (PMID 30911355)
- Copper results in decreased angiogenesis, in Endothelial Cells (PMID 25596488)
- [ATP7B gene mutant form results in increased susceptibility to Copper] which results in increased apoptotic process, in Hep G2 Cells (PMID 24892424)
- [Copper co-treated with Disulfiram co-treated with Gemcitabine] results in increased apoptotic process, in Brain, Cell Line, Tumor (PMID 23033007)
- [Copper co-treated with Disulfiram] results in increased apoptotic process, in Brain, Cell Line, Tumor (PMID 23033007)
- Copper results in increased apoptotic process, in Endometrium, Stromal Cells, Cells, Cultured (PMID 32004626)
- Copper results in increased apoptotic process, in HCT116 Cells (PMID 28507149)
- [ethyl maltol results in increased susceptibility to [Copper Sulfate results in increased abundance of Copper]] which results in increased apoptotic process, in Lung, Cell Line, Tumor (PMID 33271249)
- [Lead co-treated with Cadmium co-treated with Mercury co-treated with Copper co-treated with Zinc co-treated with Manganese co-treated with Chromium co-treated with Nickel] results in increased apoptotic process, in Hepatocytes, Cell Line (PMID 29115570)
- Luteolin inhibits the reaction [[Lead co-treated with Cadmium co-treated with Mercury co-treated with Copper co-treated with Zinc co-treated with Manganese co-treated with Chromium co-treated with Nickel] results in increased apoptotic process], in Hepatocytes, Cell Line (PMID 29115570)
- MTF1 protein affects the reaction [Copper results in increased apoptotic process], in HCT116 Cells (PMID 28507149)
- XAF1 protein affects the reaction [Copper results in increased apoptotic process], in HCT116 Cells (PMID 28507149)
- [Copper co-treated with Mercury co-treated with Manganese] affects the reaction [Thrombin results in increased blood coagulation, fibrin clot formation], in Blood Platelets (PMID 30537864)
- [Copper Sulfate results in increased abundance of Copper] affects the reaction [Thrombin results in increased blood coagulation, fibrin clot formation], in Blood Platelets (PMID 30537864)
- [Manganese co-treated with Copper] affects the reaction [Thrombin results in increased blood coagulation, fibrin clot formation], in Blood Platelets (PMID 30537864)
- [Mercury co-treated with Copper] affects the reaction [Thrombin results in increased blood coagulation, fibrin clot formation], in Blood Platelets (PMID 30537864)
- Copper results in increased calcium ion import across plasma membrane, in Astrocytes, Cell Line, Tumor (PMID 23875773)
- TAC3 protein inhibits the reaction [Copper results in increased calcium ion import across plasma membrane], in Astrocytes, Cell Line, Tumor (PMID 23875773)
- Copper inhibits the reaction [di-2-pyridylketone-4,4-dimethyl-3-thiosemicarbazone results in increased cell death], in MCF-7 Cells (PMID 25130544)
- Copper promotes the reaction [Curcumin results in increased cell death], in Cell Line, Tumor (PMID 20944094)
- Copper results in increased cell death (PMID 23792957)
- [Disulfiram co-treated with Copper co-treated with Gemcitabine] results in increased cell death, in Brain, Cell Line, Tumor (PMID 23033007)
- [Disulfiram co-treated with Copper] promotes the reaction [Gemcitabine results in increased cell death], in Brain, Cell Line, Tumor (PMID 23033007)
- Dopamine promotes the reaction [Copper results in increased cell death] (PMID 23792957)
- PARK7 protein inhibits the reaction [Copper results in increased cell death] (PMID 23792957)
- Copper results in decreased cell migration, in Endothelial Cells (PMID 25596488)
- Acetylcysteine inhibits the reaction [[Copper co-treated with di-2-pyridylketone-4,4-dimethyl-3-thiosemicarbazone] results in decreased cell population proliferation], in Brain, Cell Line, Tumor (PMID 21750178)
- Acetylcysteine inhibits the reaction [[Copper co-treated with Disulfiram] results in decreased cell population proliferation], in Brain, Cell Line, Tumor (PMID 23033007)
- APP protein inhibits the reaction [Copper results in decreased cell population proliferation], in Prostate, Cell Line, Tumor (PMID 25305487)
- [ATP7B gene mutant form results in increased susceptibility to Copper] which results in decreased cell population proliferation, in Hep G2 Cells (PMID 24892424)
- [Copper co-treated with di-2-pyridylketone-4,4-dimethyl-3-thiosemicarbazone] results in decreased cell population proliferation, in Brain, Cell Line, Tumor (PMID 21750178)
- [Copper co-treated with Disulfiram] results in decreased cell population proliferation, in Brain, Cell Line, Tumor (PMID 23033007)
- Copper inhibits the reaction [2-formylpyridine thiosemicarbazone results in decreased cell population proliferation], in HL-60 Cells (PMID 25130544)
- Copper inhibits the reaction [3-aminopyridine-2-carboxaldehyde thiosemicarbazone results in decreased cell population proliferation], in HL-60 Cells (PMID 25130544)
- Copper inhibits the reaction [BDNF protein modified form results in increased cell population proliferation], in Cell Line, Tumor (PMID 23135810)
- Copper inhibits the reaction [BDNF protein results in increased cell population proliferation], in Cell Line, Tumor (PMID 23135810)
- Copper inhibits the reaction [tetrathiomolybdate results in decreased cell population proliferation], in Ovary, Cell Line, Tumor (PMID 24218578)
- Copper promotes the reaction [Curcumin results in decreased cell population proliferation], in Cell Line, Tumor (PMID 20944094)
- Copper promotes the reaction [di-2-pyridylketone-4,4-dimethyl-3-thiosemicarbazone analog results in decreased cell population proliferation], in HL-60 Cells (PMID 25130544)
- Copper promotes the reaction [di-2-pyridylketone-4,4-dimethyl-3-thiosemicarbazone results in decreased cell population proliferation], in HL-60 Cells (PMID 25130544)
- Copper promotes the reaction [[Progesterone co-treated with Estrogens] results in decreased cell population proliferation], in Endometrium, Stromal Cells, Cells, Cultured (PMID 32004626)
- Copper promotes the reaction [[[Progesterone co-treated with Estrogens] results in decreased cell population proliferation] which results in decreased expression of MKI67 protein], in Endometrium, Stromal Cells, Cells, Cultured (PMID 32004626)
- Copper results in decreased cell population proliferation, in Neuroglia, Cell Line, Tumor (PMID 25134866)
- Copper results in decreased cell population proliferation, in Prostate, Cell Line, Tumor (PMID 25305487)
- Copper results in decreased cell population proliferation, in Endometrium, Stromal Cells, Cells, Cultured (PMID 32004626)
- [Copper results in decreased cell population proliferation] which results in decreased expression of MKI67 protein, in Endometrium, Stromal Cells, Cells, Cultured (PMID 32004626)
- [Disulfiram co-treated with Copper co-treated with Gemcitabine] results in decreased cell population proliferation, in Brain, Cell Line, Tumor (PMID 23033007)
- [Disulfiram co-treated with Copper] promotes the reaction [Gemcitabine results in decreased cell population proliferation], in Brain, Cell Line, Tumor (PMID 23033007)
- [Organoselenium Compounds binds to Copper] which results in decreased cell population proliferation, in Bone and Bones, Cell Line, Tumor (PMID 25167922)
- [Organoselenium Compounds binds to Copper] which results in decreased cell population proliferation, in Brain, Cell Line, Tumor (PMID 25167922)
- [Organoselenium Compounds binds to Copper] which results in decreased cell population proliferation, in Lung, Cell Line, Tumor (PMID 25167922)
- Plant Preparations inhibits the reaction [Copper results in decreased cell population proliferation], in Neuroglia, Cell Line, Tumor (PMID 25134866)
- pyrazolanthrone affects the reaction [[Copper co-treated with Disulfiram] results in decreased cell population proliferation], in Brain, Cell Line, Tumor (PMID 23033007)
- SB 203580 affects the reaction [[Copper co-treated with Disulfiram] results in decreased cell population proliferation], in Brain, Cell Line, Tumor (PMID 23033007)
- Carnosine inhibits the reaction [[cupric chloride results in decreased cell redox homeostasis] which results in decreased reduction of Copper], in Erythrocytes (PMID 32745495)
- [cupric chloride results in decreased cell redox homeostasis] which results in decreased reduction of Copper, in Erythrocytes (PMID 32745495)
- [[copper(II) perchlorate results in increased abundance of Copper] which results in increased susceptibility to dehydrodieugenol] which affects cellular copper ion homeostasis, in MCF-7 Cells (PMID 38719171)
- [[[copper(II) perchlorate results in increased abundance of Copper] which results in increased susceptibility to dehydrodieugenol] which affects cellular copper ion homeostasis] which results in increased abundance of Copper, in MCF-7 Cells (PMID 38719171)
- [cupric chloride affects cellular copper ion homeostasis] which results in increased abundance of Copper, in HT29 Cells (PMID 39306268)
- [cupric chloride affects cellular copper ion homeostasis] which results in increased abundance of Copper, in Colon, Cell Line, Tumor (PMID 39306268)
- [[elesclomol co-treated with cupric chloride] affects cellular copper ion homeostasis] which results in increased abundance of Copper, in HT29 Cells (PMID 39306268)
- [[elesclomol co-treated with cupric chloride] affects cellular copper ion homeostasis] which results in increased abundance of Copper, in Colon, Cell Line, Tumor (PMID 39306268)
- [arsenic trichloride results in increased abundance of Arsenic] promotes the reaction [Copper results in decreased cellular metabolic process], in Hepatocytes, Cells, Cultured (PMID 35809665)
- [arsenic trichloride results in increased abundance of Arsenic] promotes the reaction [Copper results in decreased cellular metabolic process], in Liver, Cell Line, Tumor (PMID 35809665)
- [Copper co-treated with 3-(indol-3-yl)propionic acid co-treated with [arsenic trichloride results in increased abundance of Arsenic]] results in decreased cellular metabolic process, in Liver, Cell Line, Tumor (PMID 35809665)
- [Copper co-treated with Penicillamine co-treated with [arsenic trichloride results in increased abundance of Arsenic]] results in decreased cellular metabolic process, in Liver, Cell Line, Tumor (PMID 35809665)
- [[copper(II) perchlorate results in increased abundance of Copper] which results in increased susceptibility to dehydrodieugenol] which results in decreased cellular metabolic process, in MCF-7 Cells (PMID 38719171)
- [[copper(II) perchlorate results in increased abundance of Copper] which results in increased susceptibility to dehydrodieugenol] which results in decreased cellular metabolic process, in MDA-MB-231 Cells (PMID 38719171)
- [[copper(II) perchlorate results in increased abundance of Copper] which results in increased susceptibility to dehydrodieugenol] which results in decreased cellular metabolic process, in MCF-7 Cells, Spheroids, Cellular (PMID 38719171)
- [[copper(II) perchlorate results in increased abundance of Copper] which results in increased susceptibility to dehydrodieugenol] which results in decreased cellular metabolic process, in Endometrium, Cell Line, Tumor (PMID 38719171)
- [[[copper(II) perchlorate results in increased abundance of Copper] which results in increased susceptibility to dehydrodieugenol] which results in decreased cellular metabolic process] which results in increased necrotic cell death, in MCF-7 Cells, Spheroids, Cellular (PMID 38719171)
- Copper results in decreased cellular metabolic process, in Endometrium, Stromal Cells, Cells, Cultured (PMID 32004626)
- Copper results in decreased cellular metabolic process, in Endometrium, Epithelial Cells, Cells, Cultured (PMID 32004626)
- Copper results in decreased cellular metabolic process, in Granulosa Cells, Cells, Cultured (PMID 34871762)
- Copper results in decreased cellular metabolic process, in Liver, Cell Line, Tumor (PMID 35809665)
- Copper results in decreased cellular metabolic process, in Hepatocytes, Cells, Cultured (PMID 35809665)
- [cupric chloride results in increased abundance of Copper] which results in decreased cellular metabolic process, in Hep G2 Cells (PMID 32278528)
- [ethyl maltol results in increased susceptibility to [Copper Sulfate results in increased abundance of Copper]] which results in decreased cellular metabolic process, in Lung, Cell Line, Tumor (PMID 33271249)
- [ethyl maltol results in increased susceptibility to [Copper Sulfate results in increased abundance of Copper]] which results in decreased cellular metabolic process, in A549 Cells (PMID 33271249)
- [Lead co-treated with Cadmium co-treated with Mercury co-treated with Copper co-treated with Zinc co-treated with Manganese co-treated with Chromium co-treated with Nickel] results in decreased cellular metabolic process, in Hepatocytes, Cell Line (PMID 29115570)
- Luteolin inhibits the reaction [[Lead co-treated with Cadmium co-treated with Mercury co-treated with Copper co-treated with Zinc co-treated with Manganese co-treated with Chromium co-treated with Nickel] results in decreased cellular metabolic process], in Hepatocytes, Cell Line (PMID 29115570)
- [ethyl maltol results in increased susceptibility to [Copper Sulfate results in increased abundance of Copper]] which results in increased cellular response to DNA damage stimulus, in Lung, Cell Line, Tumor (PMID 33271249)
- Copper affects cellular response to stress, in Skin, Cell Line, Tumor (PMID 3093479)
- Copper affects cholesterol homeostasis, in Serum (PMID 30473380)
- [CCS protein affects the localization of Copper] which results in increased copper ion homeostasis, in Human Umbilical Vein Endothelial Cells, Mitochondria (PMID 23900152)
- [COX17 protein affects the localization of Copper] which results in increased copper ion homeostasis, in Human Umbilical Vein Endothelial Cells, Mitochondria (PMID 23900152)
- [Environmental Pollutants results in decreased copper ion homeostasis] which results in increased abundance of Copper, in Semen (PMID 27592743)
- Copper affects decidualization, in Endometrium, Stromal Cells, Cells, Cultured (PMID 32004626)
- Copper inhibits the reaction [[Progesterone co-treated with Estrogens] results in increased decidualization], in Endometrium, Stromal Cells, Cells, Cultured (PMID 32004626)
- [Copper inhibits the reaction [[Progesterone co-treated with Estrogens] results in increased decidualization]] which results in decreased expression of ESR1 mRNA, in Endometrium, Stromal Cells, Cells, Cultured (PMID 32004626)
- Copper inhibits the reaction [[[Progesterone co-treated with Estrogens] results in increased decidualization] which results in increased secretion of PRL protein], in Endometrium, Stromal Cells, Cells, Cultured (PMID 32004626)
- Acetylcysteine inhibits the reaction [[Organoselenium Compounds binds to Copper] which results in increased detection of oxidative stress], in Bone and Bones, Cell Line, Tumor (PMID 25167922)
- Acetylcysteine inhibits the reaction [[Organoselenium Compounds binds to Copper] which results in increased detection of oxidative stress], in HeLa Cells (PMID 25167922)
- [ATP7B gene mutant form results in increased susceptibility to Copper] which results in increased detection of oxidative stress, in Hep G2 Cells (PMID 24892424)
- [Copper co-treated with di-2-pyridylketone-4,4-dimethyl-3-thiosemicarbazone] results in increased detection of oxidative stress, in Brain, Cell Line, Tumor (PMID 21750178)
- [Copper co-treated with di-2-pyridylketone-4,4-dimethyl-3-thiosemicarbazone] results in increased detection of oxidative stress (PMID 21750178)
- MT3 protein inhibits the reaction [Copper results in increased detection of oxidative stress] (PMID 36918407)
